Glycogen biosynthesis in Streptococcus pneumoniae (strain Taiwan19F-14)

Class: Glycan biosynthesis

Member: Glycogen synthase, gene glgA (SPT_1169), UniProt C1CRM3, EC 2.4.1.21
  [(1->4)-alpha-D-glucosyl](n) + ADP-alpha-D-glucose = [(1->4)-alpha-D-glucosyl](n+1) + ADP + H(+) [RHEA:18189]
  Evidence for the pathway: by sequence model
Member: Glucose-1-phosphate adenylyltransferase, gene glgC (SPT_1167), UniProt C1CRM1, EC 2.7.7.27
  alpha-D-glucose 1-phosphate + ATP + H(+) = ADP-alpha-D-glucose + diphosphate [RHEA:12120]
  Function: Involved in the biosynthesis of ADP-glucose, a building block required for the elongation reactions to produce glycogen. Catalyzes the reaction between ATP and alpha-D-glucose 1-phosphate (G1P) to produce pyrophosphate and ADP-Glc.
  Evidence for the pathway: by sequence model
